Pathway figure: PACSIN2 polymorphism is associated with thiopurine-induced hematological toxicity in children with acute lymphoblastic leukaemia undergoing maintenance therapy
Paper: PACSIN2 polymorphism is associated with thiopurine-induced hematological toxicity in children with acute lymphoblastic leukaemia undergoing maintenance therapy. Alenka Smid, et al. Sci Rep. 2016;6:30244. PMC4958958, Figure 1
Possible Homo sapiens genes, matched automatically to the figure's text: MTHFD1, DHFR, TYMS, MTR, TPMT, GNMT, PACSIN2, MTHFR, HEY, MTRR

Caption: 6-MP, 6-mercaptopurine; BHMT, betaine-homocysteine S-methyltransferase; DHF, dihydrofolate; DHFR, dihydrofolate reductase; FA, folic acid; Gly, glycine; GNMT, glycine N-methyltransferase; Hcy, homocysteine; ITPA, inosine triphosphate pyrophosphatase; MAT, methionine adenosyltransferase; ox-B12, oxidised form of vitamin B12; Me2Gly, dimethyl-glycine; MeMP, methylmercaptopurine; Met, L-methionine; 5-Me-THF, 5-methyltetrahydrofolate; 5,10-methylene-THF, 5,10-methylenetetrahydrofolate; 5,10-methenyl-THF, 5,10-methenyltetrahydrofolate; MTHFD1, methylenetetrahydrofolate dehydrogenase (NADP + Dependent) 1; MTHFR, 5,10-methylenetetrahydrofolate reductase; MTR, 5-methyltetrahydrofolate-homocysteine methyltransferase; SAH, S-adenosyl-L-homocysteine; SAHH, S-adenosyl-L-homocysteine hydrolase; MTRR, 5-methyltetrahydrofolate-homocysteine methyltransferase reductase; SAM, S-adenosyl-L-methionine; Sar, sarcosine; THF, tetrahydrofolate; TGN, thioguanosine; TIMP, thioinosine monophosphate; TITP, thioinosine triphosphate, TPMT, thiopurine S-methyltransferase; TYMS, thymidylate synthetase.
